SNAP91
Organism: Homo sapiens
Identifier: O60641
Protein name: Clathrin coat assembly protein AP180

Regulation collected from pathway and interaction resources:
1. E2F4 (Transcription factor E2F4) regulates transcription of SNAP91 [HTRIdb; PMID 17531812]
2. TFAP2A (Transcription factor AP-2-alpha) induces transcription of SNAP91 [RegNetwork, TRED, TRRUST, DoRothEA confidence A; PMID 14532018]
3. Binding partners, no direction known: EPS15 [BioGRID, HINT, HPRD; PMID 12807910, 33961781]

Intercellular roles and location: intracellular, plasma membrane